Pathway: L-isoleucine biosynthesis
Organism: Helicobacter acinonychis (strain Sheeba)

Class: Amino-acid biosynthesis

Sub-pathway: L-isoleucine from 2-oxobutanoate
Step 2 of 4: Ketol-acid reductoisomerase (NADP(+)), gene ilvC (Hac_0990), UniProt Q17X66, EC 1.1.1.86
  (2R)-2,3-dihydroxy-3-methylbutanoate + NADP(+) = (2S)-2-acetolactate + NADPH + H(+) [RHEA:22068]
  (2R,3R)-2,3-dihydroxy-3-methylpentanoate + NADP(+) = (S)-2-ethyl-2-hydroxy-3-oxobutanoate + NADPH + H(+) [RHEA:13493]
  Cofactors: Mg(2+)
  Evidence for the pathway: by sequence model
